Stigmasterol
Homo sapiens, Comparative Toxicogenomics Database, MeSH D013265

Stigmasterol results in increased secretion of protein:
- CXCL8, IL10, TNF (PMID 23454145)

Stigmasterol results in decreased expression of mRNA:
- ABCG5, ABCG8 (PMID 23454145)

Stigmasterol results in increased expression of mRNA:
- HMGCR (PMID 23454145)

Interactions in context:
- [Stigmasterol co-treated with KNG1 protein modified form] results in decreased expression of ABCG5 mRNA (PMID 23454145)
- [Stigmasterol co-treated with Oligomycins] results in decreased expression of ABCG5 mRNA (PMID 23454145)
- [Stigmasterol co-treated with Rotenone] results in decreased expression of ABCG5 mRNA (PMID 23454145)
- [Stigmasterol co-treated with Oligomycins] results in decreased expression of ABCG8 mRNA (PMID 23454145)
- [Stigmasterol co-treated with Rotenone] results in decreased expression of ABCG8 mRNA (PMID 23454145)
- [Stigmasterol co-treated with KNG1 protein modified form] results in decreased expression of ACAT1 mRNA (PMID 23454145)
- [Stigmasterol co-treated with Oligomycins] results in decreased expression of ACAT1 mRNA (PMID 23454145)
- [Stigmasterol co-treated with Rotenone] results in decreased expression of ACAT1 mRNA (PMID 23454145)
- [Stigmasterol co-treated with KNG1 protein modified form] results in increased expression of HMGCR mRNA (PMID 23454145)
- [Stigmasterol co-treated with Oligomycins] results in decreased expression of HMGCR mRNA (PMID 23454145)
- [Stigmasterol co-treated with Rotenone] results in decreased expression of HMGCR mRNA (PMID 23454145)
- [Stigmasterol co-treated with KNG1 protein modified form] results in increased expression of NPC1L1 mRNA (PMID 23454145)
- [Stigmasterol co-treated with Rotenone] results in increased expression of NPC1L1 mRNA (PMID 23454145)
- SLCO1B1 SNP results in increased abundance of Stigmasterol (PMID 22022402)

Effects on cell and tissue processes:
- Stigmasterol affects cellular calcium ion homeostasis, in Caco-2 Cells (PMID 23454145)
- [bisphenol A co-treated with Stigmasterol] results in increased male germ-line stem cell population maintenance, in Testis (PMID 30245210)
- [bisphenol F affects metabolic process] which affects the abundance of Stigmasterol, in Colon (PMID 34774955)
- KNG1 protein modified form promotes the reaction [Stigmasterol affects negative regulation of mitochondrial membrane potential], in Caco-2 Cells (PMID 23454145)
- Oligomycins promotes the reaction [Stigmasterol affects negative regulation of mitochondrial membrane potential], in Caco-2 Cells (PMID 23454145)
- Rotenone promotes the reaction [Stigmasterol affects negative regulation of mitochondrial membrane potential], in Caco-2 Cells (PMID 23454145)
- Stigmasterol affects negative regulation of mitochondrial membrane potential, in Caco-2 Cells (PMID 23454145)
- Stigmasterol affects positive regulation of inflammatory response, in Caco-2 Cells (PMID 23454145)
- Stigmasterol affects positive regulation of interleukin-10 production, in Caco-2 Cells (PMID 23454145)
- Stigmasterol affects positive regulation of interleukin-8 production, in Caco-2 Cells (PMID 23454145)
- Stigmasterol affects positive regulation of tumor necrosis factor production, in Caco-2 Cells (PMID 23454145)
- [Stigmasterol affects the abundance of Calcium] which affects regulation of cholesterol metabolic process, in Caco-2 Cells (PMID 23454145)
- [bisphenol A co-treated with Stigmasterol] results in decreased Sertoli cell proliferation, in Testis (PMID 30245210)
